Intra- and Extracellular Lipid Signals in Cancer Stemness and Potential Therapeutic Strategy
Role of Intra- and Extracellular Lipid Signals in Cancer Stemness and Potential Therapeutic Strategy. Jianming Hu, et al. Front Pharmacol. 2021;12:730751. PMC8479196, F3

Drugs targeting lipid metabolism. In this figure, we presented related drugs, which were listed in , in the boxes and linked them to the targets of lipid metabolism including lipid uptake, lipolysis, fatty acid oxidation, lipid synthesis, lipid desaturation, the mevalonate pathway and lipid peroxidation. (ACLY, ATP citrate lyase; ACC, acetyl-CoA carboxylase; CAA, cancer-associated adipocytes; FA, fatty acid; FAO, fatty acid oxidation; FASN, fatty acid synthase; CD36, cluster of differentiation 36; LD, lipid droplet; CPT1, carnitine palmitoyltransferase-1; MUFA, monounsaturated fatty acid; MSC, mesenchymal stem cell; SCD1, stearoyl-CoA desaturase 1; TME, tumor microenvironment; LPO, lethal lipid peroxides).

Candidate Homo sapiens genes, from OCR of the figure and alias matching: LPO, SS3, FASN, CD36
Candidate Mus musculus genes, from OCR of the figure and alias matching: Lpo, Fasn, Acc, fa, Cd36
